Regulon: PutA regulon
Organism: Escherichia coli K-12 MG1655
Source: RegulonDB 14.5
Regulator type: transcription factor
Targets: 2 genes (0 activated, 2 repressed, 0 both)
Site symmetry: asymmetric
Sequences: binding site in capitals, flanks in lower case
PutA is a flavoprotein with mutually exclusive functions as a transcriptional repressor and membrane-associated enzyme. The switch between the two activities is due to conformational changes triggered by the redox state of FAD. In the presence of proline, PutA is associated with the cytoplasmic membrane and acts a bifunctional enzyme catalyzing both reactions of the |FRAME: PROUT-PWY-I| pathway: the oxidation of proline by proline dehydrogenase and subsequent oxidation to glutamate by pyrroline-5-carboxylate (P5C) dehydrogenase. The kinetics of the coupled reaction is best described by substrate channeling. In the absence of proline, PutA is cytoplasmic and functions as a transcriptional repressor of the put regulon. The N-terminal 47 residues with a ribbon-helix-helix fold contain the dimerization domain and the specific DNA-binding activity of PutA . The Lys9 residue is essential for recognition of put promoter DNA . Crystal structures of this domain have been solved . In the absence of proline, PutA binds to operator sequences in the putA-putP intergenic region and represses transcription, most likely by keeping RNA polymerase from binding to the putA promoter .
Encoded by: putA
Also called: PutC; PoaA; PutA; proline utilization A
Active forms: PutA

Regulated transcription units and genes:
- putA (promoter putAp, sigma70): putA, fused DNA-binding transcriptional repressor / proline dehydrogenase / 1-pyrroline-5-carboxylate dehydrogenase PutA
    repressor, site gttgcacaaaGTTGCAacatcatgga at -21.5 from the transcription start; confirmed evidence (binding of purified proteins; site mutation; gene expression analysis; high-throughput genomic selex-chip evidence). PMID 18586269, 34220787
    repressor, site ataacgttaaGTTGCAcctttctgaa at 14.5 from the transcription start; confirmed evidence (binding of purified proteins; site mutation; gene expression analysis; high-throughput genomic selex-chip evidence). PMID 18586269, 34220787
    repressor, site atttaacatgGTTGCAcaaagttgca at -31.5 from the transcription start; confirmed evidence (binding of purified proteins; site mutation; gene expression analysis; high-throughput genomic selex-chip evidence). PMID 11294639, 1618807, 18586269, 34220787
- putP (promoter putPp1, sigma70): putP, proline:Na+ symporter
    repressor, site tgtgagagagTGCAACctgatgaaaa at -54.5 from the transcription start; confirmed evidence (binding of purified proteins; site mutation; gene expression analysis). PMID 18586269
    repressor, site atttttgaaaGGTGCAaccgcaaaaa at -81.5 from the transcription start; confirmed evidence (binding of purified proteins; site mutation; gene expression analysis). PMID 18586269
